narbomycin, pikromycin and novapikromycin biosynthesis

6 reactions in ModelSEED biochemistry, ordered through shared intermediates.

1. unnamed reaction (rxn42178): 5 NADPH + 12 H+ + Malonyl-CoA => 2 H2O + 5 NADP + 7 CoA + 7 CO2 + Narbonolide. EC 2.3.1.240
2. dTDP-3-dimethylamino-3,4,6-trideoxy-alpha-D-glucopyranose:narbonolide 3-dimethylamino-4,6-dideoxy-alpha-D-glucosyltransferase (rxn39727): dTDP-alpha-D-desosamine + Narbonolide <=> H+ + dTDP + Narbomycin. dG'0 -4.7 +/- 0.7 kcal/mol (eQuilibrator)
3. unnamed reaction (rxn43311): O2 + 2 H+ + Narbomycin + 2 Reduced-ferredoxins <=> H2O + 2 Oxidized-ferredoxins + Neopikromycin
4. unnamed reaction (rxn41798): O2 + 2 H+ + 2 Reduced-ferredoxins + Neopikromycin <=> H2O + 2 Oxidized-ferredoxins + Novapikromyin. EC 1.14.15.33
5. unnamed reaction (rxn43550): O2 + 2 H+ + Narbomycin + 2 Reduced-ferredoxins <=> H2O + Pikromycin + 2 Oxidized-ferredoxins
6. unnamed reaction (rxn44486): O2 + 2 H+ + Pikromycin + 2 Reduced-ferredoxins <=> H2O + 2 Oxidized-ferredoxins + Novapikromyin

Classes: Macrolide Antibiotic Biosynthesis; Antibiotic Biosynthesis; Secondary Metabolite Biosynthesis